Variant: PLA2G6 mutation
KEGG variant 8398v1, Homo sapiens
Type: Loss of function
Gene: PLA2G6  phospholipase A2 group VI

Variations
  mutations; OmimVar: 603604

Networks
  Efferocytosis (nt06535)

Diseases
  Parkinson disease (H00057)
  Neurodegeneration with brain iron accumulation (H00833)

References
  Morgan NV et al. PLA2G6, encoding a phospholipase A2, is mutated in neurodegenerative disorders with high brain iron. Nat Genet 38:752-4 (2006) doi:10.1038/ng1826
